Clinical and translational values of spatial transcriptomics
Clinical and translational values of spatial transcriptomics. Linlin Zhang, et al. Signal Transduct Target Ther. 2022;7:111. PMC8972902, F4

Spatial transcriptomics provide new insights for understanding molecular mechanisms of human diseases and preclinical disease models. a In neurodegenerative disease models, Trem2 and Tyrobp form a receptor complex that can trigger phagocytosis or regulate cytokine signaling, when bound by membrane lipids or lipoprotein complexes. Tyrobp expression is up-regulated before symptoms and before Trem2 expression in the ventral horn and white matter. Lp1 and B2m are up-regulated before symptoms, especially in the ventral horn. Apoe and Cx3cr1 are up-regulated in the spinal cord of symptomatic mice. Apoe expression is driven by Trem2 signal and the ligand of Trem2. b In amyotrophic lateral sclerosis (ALS) models, expression of GRM3 gene in the prefrontal lobe and motor cortex was lower in C9orf72 repeat expansion, mutant SOD1, and sALS. The GRM3 gene encodes mGlu3, a metabotropic glutamate receptor, regulates the neurotransmission of glutamate in the central nervous system. The expression of neuronal mGlu3 receptor is mainly at presynaptic terminals. When the extrasynaptic glutamate overflows excessively, the G protein signaling cascade is activated to regulate the activity of presynaptic ion channels, followed by negatively regulating the release of presynaptic glutamate. The regulation that the decrease of mGlu3 receptor expression in the prefrontal cortex increases the transmission of glutamate and produces excitotoxicity may be a common mechanism feature between schizophrenia and ALS. c Spatial positions of different subgroups are identified and mapped within cell type in the entire tissue by integrating scRNA-seq and MIA. A total of four ductal subgroups are identified, including ductal population, terminal ductal population, centroacinar duct population, and antigen-presenting duct cells, respectively expressing APOL1, ERO1A and CA9 genes; TFF1, TFF2 and TFF3; CRISP3 genes; CD74, HLA -DPA1, HLA-DQA2, HLA-DRA, HLA-DRB1 and HLA-DRB5, and C1S, C4A, C4B, CFB and CFH genes. d The combined application of spatial transcriptomics, scRNA-seq, and MIBI demonstrates that TSK cells and basal tumor cells are located on the leading edge. Fibroblasts, macrophages and Tregs are most abundant at the tumor-stroma boundary, while CD8 T cells and neutrophils are largely excluded from the tumor, indicating that the localization of Tregs may prevent effector lymphocytes into the tumor. e The gene expression in 3 regions obtained by factor analysis is applied for identifying region-specific markers in normal, cancer and PIN region. Enrichment of SPINK1 and PGC, the depletion of ACPP, and the increase of NPY level in the PIN area are observed in cancer areas. In addition, the interaction between factors was determined by hierarchical clustering of ten factors. These ten factors include normal glands signature, normal glands, stroma, inflammation, PIN, cancer, immune profile, proximity to PIN signature, and mix of prostatic atrophy and stroma et al. f In malignant melanoma models, PMEL and SPP1 overexpressed in tumor cell clusters, and the lymphoid tissue regions from and adjacent to tumor cell regions were characterized by the expression of immune-related genes CD74 and IGLL5, respectively. FTL, B2M, APOE and HLA-related genes (HLA A-C) express in the transition zone and related to tumor growth regulation through the GADD45/JNK pathway

Possible Homo sapiens genes, matched automatically to the figure's text: TYROBP, LPL, B2M, APOE, APOL1, CA9, ERO1A, TFF3, TFF1, TFF2, CFTR, CRISP3, NPY, TREM2, C9orf72, SPP1, PMEL, IGLL5, FTL
Possible Mus musculus genes, matched automatically to the figure's text: Tyrobp, Lpl, Lp1, B2m, st, Apoe, Ero1a, Tff3, Tff1, Tff2, Cftr, Crisp3, Npy, Trem2, C9orf72, Sod1, Spp1, Pmel, ac
